Reaction class: C1y-C2x:O2x-*:C1y+C1z-C2x+C1z; C1y-C2x:O2x-*:C1y+O2x-C2x+O2x
KEGG reaction class RC02525 (atom-type changes at the reaction centre, the different atoms and the matched atoms)

## Substrate-product pairs
* Aflatoxin M1 / Aflatoxin-M1-8,9-epoxide

## Reactions
* Aflatoxin M1 + Oxygen + NADPH + H+ <=> Aflatoxin-M1-8,9-epoxide + H2O + NADP+ (R09406)
